TNIP1: pathway-derived functional interactions
Reactome functional interaction network. Organism: Homo sapiens.

- TNIP1 is acted on by [expression control] NFKB1, STAT3.
- TNIP1 is functionally linked, without direction, to [same complex, shared input] TNFAIP3.